CD3G (Homo sapiens): relations recorded in Comparative Toxicogenomics Database
Pathway Commons computed the links between genes from records about chemicals. Many just mean that two genes share a chemical or a treatment in the cited papers.

CD3G changes the state of BGLAP [PMID 12898515, 17293108, 24792400]; BID [PMID 22615136, 24792400]; CAMP [PMID 15985530, 24792400]; CD14 [PMID 18495781, 24792400]; CDK4 [PMID 16322758, 24792400]; CDKN1B [PMID 16322758, 24792400]; COMT [PMID 24792400, 27450565]; CSF2 [PMID 24792400, 25773153]; CTNNB1 [PMID 16051482, 24792400]; CXCL8 [PMID 12753408, 24792400]; CYP1A1 [PMID 22837390, 24792400]; CYP24A1 [PMID 15647825, 15919092, 15992766, 19244278, 20206692, 20371703 and 2 more]; CYP7A1 [PMID 19106115, 20371703, 24792400]; GC [PMID 8370586, 24792400]; HNF4A [PMID 19106115, 20371703, 24792400]; IL1B [PMID 19186073, 24792400, 26091108]; IL2 [PMID 3093070, 8726661, 24792400]; IL6 [PMID 12753408, 24792400]; ITGAM [PMID 18495781, 24792400]; KLK3 [PMID 9231780, 24792400]; MED1 [PMID 15919092, 24792400]; MZF1 [PMID 18495781, 24792400]; NCOA1 [PMID 15489543, 15578590, 15647825, 20371703, 21917910, 22466564 and 2 more]; NCOA2 [PMID 15578590, 19106115, 20371703, 24792400, 25279795]; NCOA3 [PMID 15578590, 15919092, 24792400].
CD3G changes the state of NCOR1 [PMID 19106115, 20371703, 22466564, 24792400]; NCOR2 [PMID 19106115, 20371703, 21917910, 22466564, 24792400]; PPARGC1A [PMID 15908514, 19106115, 20371703, 24792400]; PTH [PMID 16221703, 16316325, 21350317, 24792400]; PTK2 [PMID 1883394, 8125934, 9846481, 10583594, 10677043, 11287959 and 13 more]; RUNX2 [PMID 17293108, 24792400]; RXRA [PMID 15578590, 15647825, 15919092, 15992766, 16204233, 19244278 and 6 more]; SLC30A10 [PMID 24792400, 27107558]; TNF [PMID 19186073, 20089671, 24792400]; TNPO1 [PMID 10843682, 24792400]; TRPV6 [PMID 17293108, 24792400]; TXNIP [PMID 10843682, 24792400]; VDR [PMID 7530193, 9525346, 10470102, 10799658, 10875257, 10927029 and 49 more].
CD3G controls expression of VDR.
CD3G controls production of calcitriol [PMID 24792400].
CD3G is affected by CGP 52608 [PMID 28238834]; S-(1,2-dichlorovinyl)-L-cysteine [PMID 35811015]; aflatoxin B1 [PMID 27153756]; all-trans-retinoic acid [PMID 12875902]; benzene [PMID 22214187]; benzo[a]pyrene [PMID 27901495]; cadmium atom [PMID 24376830]; calcidiol [PMID 24792400]; calcitriol [PMID 12875902, 24792400]; dimethyl sulfoxide [PMID 24834073]; diuron [PMID 21551480, 35967413]; hydroquinone O-beta-D-glucopyranoside [PMID 17103032]; ketoconazole [PMID 24792400]; kojic acid [PMID 16595896]; lipopolysaccharide [PMID 35811015]; nickel atom [PMID 25583101]; paracetamol [PMID 26690555]; valproic acid [PMID 29154799].
CD3G is in a complex with CD247 [PMID 14681455, 15343367, 16418397, 23348415, 28920588, 29789755 and 2 more]; CD3D [PMID 14681455, 15343367, 29789755, 31461748]; CD3E [PMID 14681455, 15343367, 16418397, 23348415, 28920588, 29789755 and 2 more]; RORA.